Relations of Homo sapiens RPS3P6 in Comparative Toxicogenomics Database, through Pathway Commons
Pathway Commons computed the links between genes from records about chemicals. Many just mean that two genes share a chemical or a treatment in the cited papers.

RPS3P6 has its expression controlled by INS [PMID 28628672].
RPS3P6 is affected by 3-isobutyl-1-methyl-7H-xanthine [PMID 28628672]; bisphenol A [PMID 27685785]; bisphenol F [PMID 28628672]; dexamethasone [PMID 28628672]; indometacin [PMID 28628672].